Reaction: H(+) + 1,2-dihexadecanoyl-sn-glycero-3-phosphoethanolamine + L-serine = ethanolamine + 1,2-dihexadecanoyl-sn-glycero-3-phosphoserine
Mass and charge balanced.
Compounds:
- H(+) (MNXM1; mnx:PROTON), H, charge 1, SMILES [H+]
- 1,2-dihexadecanoyl-sn-glycero-3-phosphoethanolamine (MNXM32178; chebi:73005), C37H74NO8P, charge 0, SMILES CCCCCCCCCCCCCCCC(=O)OC[C@H](COP(=O)([O-])OCC[NH3+])OC(=O)CCCCCCCCCCCCCCC
- L-serine (MNXM737787; chebi:33384), C3H7NO3, charge 0, SMILES [NH3+][C@@H](CO)C(=O)[O-]
- ethanolamine (MNXM218; chebi:57603), C2H8NO, charge 1, SMILES [NH3+]CCO
- 1,2-dihexadecanoyl-sn-glycero-3-phosphoserine (MNXM734048; chebi:84523), C38H74NO10P, charge 0, SMILES CCCCCCCCCCCCCCCC(=O)OC[C@H](COP(=O)(O)OC[C@H](N)C(=O)O)OC(=O)CCCCCCCCCCCCCCC

The same reaction in each source database:
- ModelSEED: L-Serine + 1,2-dipalmitoyl-phosphatidyl-ethanolamine = Aminoethanol + 1,2-dipalmitoyl-phosphatidylserine

Names: L-serine-phosphatidylethanolamine phosphatidyltransferase; L-1-phosphatidylethanolamine:L-serine phosphatidyltransferase; PTDSS2 (gene name); RXN-1382.c.metaexp.CPD-12817_CPD-12819; phosphatidylserine synthase 2; serine-exchange enzyme II; RXN-1382.e.metaexp.CPD-12817_CPD-12819
EC numbers: 2.7.8.29 (L-serine-phosphatidylethanolamine phosphatidyltransferase)
Source identifiers: ModelSEED rxn37193, ModelSEED rxn37195
MetaNetX MNXR182237
